KAR4 is a subunit of the MIS complex involved in m6A methylation of meiotic mRNA
Organism: Saccharomyces cerevisiae S288C
Type: Gene Ontology causal activity model
Gene products: KAR4

Activities:
1. activity of KAR4 [genetic interaction, mutant phenotype: PMID 37603553]
   part of: meiotic cell cycle [PMID 37603553]
Other statements:
- KAR4
- KAR4 (part of RNA N6-methyladenosine methyltransferase complex) [physical interaction: PMID 37603553]
- RNA N6-methyladenosine methyltransferase complex